VUF5574
Type: synthetic organic

Targets:
A1 receptor [Adora1] (antagonist, selective; pKi 5.0; rat; PMID 9767636)
A2A receptor [Adora2a] (antagonist, selective; pKi 5.0; rat; PMID 9767636)
A3 receptor [ADORA3] (antagonist, selective; pKi 8.4; human; PMID 10841801)